MNXR131631: phenol O-methyltransferase

Reaction: S-adenosyl-L-homocysteine (MNXM1102167) + N-(4-methoxyphenyl)acetamide (MNXM168399) + H(+) (MNXM1) = (S)-S-adenosyl-L-methionine (MNXM1363766) + 4-acetamidophenol (MNXM1944)
Mass and charge balanced.
Compounds:
- S-adenosyl-L-homocysteine (MNXM1102167; chebi:57856), C14H20N6O5S, charge 0, SMILES NC1=NC=NC2=C1N=CN2[C@@H]1O[C@H](CSCC[C@H]([NH3+])C(=O)[O-])[C@@H](O)[C@H]1O
- N-(4-methoxyphenyl)acetamide (MNXM168399; chebi:139354), C9H11NO2, charge 0, SMILES COC1=CC=C(NC(C)=O)C=C1
- H(+) (MNXM1; mnx:PROTON), H, charge 1, SMILES [H+]
- (S)-S-adenosyl-L-methionine (MNXM1363766; chebi:142094), C15H23N6O5S, charge 1, SMILES C[S@@+](CC[C@H]([NH3+])C(=O)[O-])C[C@H]1O[C@@H](N2C=NC3=C2N=CN=C3N)[C@H](O)[C@@H]1O
- 4-acetamidophenol (MNXM1944; chebi:46195), C8H9NO2, charge 0, SMILES CC(=O)NC1=CC=C(O)C=C1
EC numbers: 2.1.1.25 (phenol O-methyltransferase)

The same reaction in each source database:
- SABIO-RK 12957: S-Adenosyl-L-methionine + Acetaminophen = S-Adenosyl-L-homocysteine + N-(4-Methoxyphenyl)-acetamide
